oryzalexin D (cpd35993) in ModelSEED biochemistry

formula C20H32O2, charge 0, mass 304.472; SMILES C=C[C@@]1(C)C=C2[C@@H](CC1)[C@]1(C)CC[C@@H](O)C(C)(C)[C@H]1C[C@@H]2O; InChIKey HRWWBCRSPUEXDM-XTMWUNHTSA-N

Synonyms: (3alpha,5beta,7beta,9beta,10alpha)-pimara-8(14),15-diene-3,7-diol; 3alpha,7beta-dihydroxy-ent-sandaracopimaradiene; ent-sandaracopimaradien-3alpha,7beta-diol

MetaCyc CPD-16612; ChEBI 78256

Formed in:
- O2 + Reduced flavin + 3alpha-hydroxy-ent-sandaracopimardiene <=> H2O + H+ + Flavin + oryzalexin D (rxn42546, EC 1.14.14.123)
- O2 + Reduced flavin + 7beta-hydroxy-ent-sandaracopimaradiene <=> H2O + H+ + Flavin + oryzalexin D (rxn44999)
- O2 + 3alpha-hydroxy-ent-sandaracopimardiene + reduced [NADPH--hemoprotein reductase] <=> H2O + H+ + oryzalexin D + oxidized [NADPH--hemoprotein reductase] (rxn51395)
Consumed in:
- NAD-P-OR-NOP + oryzalexin D <=> H+ + Oryzalexin A + NADH-P-OR-NOP (rxn41121)
- NAD-P-OR-NOP + oryzalexin D <=> H+ + NADH-P-OR-NOP + oryzalexin B (rxn45783)